MNXR185780: reaction in the MetaNetX namespace

Reaction: H2O2 + a menaquinol = a menaquinone + 2 H2O
Not balanced or not checked.
Compounds:
- H2O2 (MNXM732620; chebi:16240), H2O2, charge 0, SMILES [H]OO[H]
- a menaquinol (MNXM736185; metacycM:Menaquinols), C16H17O2*, charge 0, SMILES [*]C/C(C)=C/CC1=C(C)C(O)=C2C=CC=CC2=C1O
- a menaquinone (MNXM732747; metacycM:Menaquinones), C16H15O2*, charge 0, SMILES [*]C/C(C)=C/CC1=C(C)C(=O)C2=CC=CC=C2C1=O
- H2O (WATER; mnx:WATER), H2O, charge 0, SMILES [H]O[H]

The same reaction in each source database:
- ModelSEED rxn44530: H2O2 + Menaquinols = 2 H2O + Menaquinones
